# Daxx-Axin-p53 complex

Organism: Homo sapiens
Source: CORUM
Cell line: HEK 293T cells
Purification: anti tag coimmunoprecipitation
Reference: PMID 17210684

Axin enhances the interaction between DAXX and p53 in a dose-dependent manner. DAXX does not directly interact with p53, but through a bridge by Axin. DAXX-Axin-p53 complex promotes HIPK2 phosphorylation of p53 at Ser(46).

Subunits (3):
- AXIN1 (axin 1): Axin-1
- DAXX (death domain associated protein): Death domain-associated protein 6
- TP53 (tumor protein p53): Cellular tumor antigen p53

Functions: nucleus; regulation of DNA-templated transcription; apoptotic process; response to radiation; regulation of RNA biosynthetic process
